Pathway: phospholipid metabolism
Organism: Salmonella typhi

Class: Lipid metabolism

Member: Phosphate acyltransferase, gene plsX (STY1231), UniProt P0A260, EC 2.3.1.274
  a fatty acyl-[ACP] + phosphate = an acyl phosphate + holo-[ACP] [RHEA:42292]
  Location: Cytoplasm
  Evidence for the pathway: by sequence model
Member: Glycerol-3-phosphate acyltransferase, gene plsY (STY3386), UniProt P67162, EC 2.3.1.15, 2.3.1.n5
  sn-glycerol 3-phosphate + an acyl-CoA = a 1-acyl-sn-glycero-3-phosphate + CoA [RHEA:15325]
  a fatty acyl-[ACP] + sn-glycerol 3-phosphate = a 1-acyl-sn-glycero-3-phosphate + holo-[ACP] [RHEA:42300]
  Location: Cell inner membrane; Multi-pass membrane protein
  Evidence for the pathway: by sequence model
